EC 1.4.1.3: glutamate dehydrogenase [NAD(P)+] (BRENDA) (part 10 of 11)

Thermal stability (continued):
- 47.5 °C (GDH2 has a half-life of 38 min at 47.5°C, GDH1 has a half-life of 348 min at 47.5°C, high concentrations of phosphate (300 mM) have a protective effect on the thermal denaturation of both wild type hGDHs, this effect being more pronounced for GDH2); Homo sapiens [Kanavouras 2007]
- 5 °C (moderately stable above); Azospirillum brasilense [Maulik 1986]
- 55 °C (short periods); Lemna minor [Ehmke 1976]
- 60 °C (48 h, protein concentration of 0.2 mg/ml, 20% loss of activity); Saccharolobus solfataricus [Consalvi 1991]
- 66 °C (10 min, 50% loss of activity); Bacillus subtilis [Kimura 1977]
- 70 °C (20 min, the activity of the Gdh1/Gdh3 heterohexamers is completely inactivated at 70°C); Arabidopsis thaliana [Marchi 2014]
- 70 °C (20 min, the activity of the Gdh3 homohexamer and the Gdh1/Gdh3 heterohexamers is completely inactivated at 70°C); Arabidopsis thaliana [Marchi 2014]
- 70-100 °C (no loss in activity after 1 h at 90°C, 20% residual activity after 1 h at 100°C); Saccharolobus solfataricus [Schinkinger 1991]
- 74 °C (10 min, complete loss of activity); Bacillus subtilis [Kimura 1977]
- 75 °C (20 min, the Gdh1homohexamer and the Gdh2/Gdh1 heterohexamers remain active); Arabidopsis thaliana [Marchi 2014]
- 75 °C (20 min, the Gdh2 homohexamer and the Gdh2/Gdh1 heterohexamers remain active); Arabidopsis thaliana [Marchi 2014]
- 80 °C (8 h, enzyme retains more than 95% of its activity); Pyrococcus horikoshii [Wang 2003]
- 80 °C (half-life: 15 h); Saccharolobus solfataricus [Consalvi 1991]
- 80 °C (half-life: 6 h); Pyrococcus woesei [Eggen 1993]
- 85 °C (half-life: 2 h); Saccharolobus solfataricus [Consalvi 1991]
- 90 °C (8 h, about 35% loss of activity); Pyrococcus horikoshii [Wang 2003]
- 90 °C (half-life: 20 min); Saccharolobus solfataricus [Consalvi 1991]
- 90 °C (half-life: 6 h); Pyrococcus woesei [Eggen 1993]
- 90 °C (incubation for 1 h at 0.2 mg/ml results in 90% loss of activity, incubation for 24 h at 0.8 mg/ml results in 30% loss of activity. Inactivation is irreversible. 3 M guanidine-HCl increases the half-life of the enzyme at 90°C and 0.2 mg/ml 6fold. Half-life at 90°C and 0.2 mg/ml protein concentration increases more than 6fold in the presence of 0.4 M Na2SO4 and decreases 4fold in the presence of 0.4 M NaSCN); Saccharolobus solfataricus [Consalvi 1993]
- 95 °C (half-life: 15 min at 0.4 mg/ml, 30 min at 0.8 mg/ml. Temperature-dependent inactivation of the enzyme is irreversible, this process is accompanied by a progressive increase in hydrophobic surface area which leads to protein precipitation); Saccharolobus solfataricus [Consalvi 1993]
- 98 °C (half-life: 2 h. alignment of the sequences for the thermophilic glutamate dehydrogenases from Thermococcus litoralis and Pyrococcus furiosus against the sequence and the molecular structure of the glutamate dehydrogenase from the mesophile Clostridium symbiosum provides insights into the molecular basis of their thermostability. A relatively small number of amino acid substitutions is observed between the two thermophilic glutamate dehydrogenase sequences. The most frequent amino acid exchanges involves substitutions which increase the hydrophobicity and sidechain branching in the more thermostable enzyme. Particularly common is the substitution of valine to isoleucine. Examination of the sequence differences suggests that enhanced packing within the buried core of the protein plays an important role in maintaining stability at extreme temperatures. One hot spot for the accumulation of exchanges lies close to a region of the molecule involved in its conformational flexibility and these changes may modulate the dynamics of this enzyme and thereby contribute to increased stability); Thermococcus litoralis [Britton 1995]

Stability:
- 2-mercaptoethanol stabilizes; Glycine max [Mc Kenzie 1981b]
- absolutely stable at 4°C or at room temperature for at least 6 months; Pyrococcus sp. [DiRuggiero 1993]
- AMP stabilizes; Cereibacter sphaeroides [Engelhardt 1978]
- freeze-thawing decreases activity; Bacillus subtilis [Kimura 1977]
- glutathione stabilizes; Glycine max [Mc Kenzie 1981b]
- glycerol, 20% v/v, protects against cold inactivation; Azospirillum brasilense [Maulik 1986]
- glycerol, 5-20% v/v, stabilizes; Bacillus subtilis [Kimura 1977]
- glyoxyl agarose-GDH immobilization is more stable than CNBr-agarose preparations or than the soluble enzyme, glyoxyl agarose derivative, prepared at 4°C for 15 min, immobilizes around 50% of the enzyme, but the enzyme retains almost full activity after the immobilization; Thermus thermophilus [Bolivar 2008]
- guanidine-dependent inactivation of the enzyme at 20°C is irreversible above 1.5 M guanidine hydrochloride; Saccharolobus solfataricus [Consalvi 1993]
- L-aspartate stabilizes; Cereibacter sphaeroides [Engelhardt 1978]
- SDS: 0.1% v/v, no loss of activity after 12 h, 0.5%, half-life 5 h; Saccharolobus solfataricus [Schinkinger 1991]
- strong dependence on high salt concentrations for stability; Salinibacter ruber [Bonete 2003]
- urea: 4 M, 10% loss of activity after 12 h, 7.5 M, half-life 9 h; Saccharolobus solfataricus [Schinkinger 1991]

Storage:
- -15°, stable for several months; dogfish [Electricwala 1979]
- -18°C, several months, no loss of activity; Cereibacter sphaeroides [Engelhardt 1978]
- -20°C, 4°C, 25°C, 6 months, 5% loss of activity; Saccharolobus solfataricus [Ahn 2000]
- -70°C, stable for 6 months; Saccharolobus solfataricus [Schinkinger 1991]
- 0°C, 200 mM phosphate buffer, pH 7.4, several weeks, very little loss of activity; Bos taurus [Olson 1952]
- 0°C, 50 mM Na,K phosphate buffer, pH 5.5, stable; Bacillus subtilis [Kimura 1977]
- 25°C, soluble enzyme in the presence of 25% v/v acetone at pH 7, 1 week, no loss of activity; Thermus thermophilus [Bolivar 2008]
- 4°C, 1 mg/ml protein concentration, glutamate dehydrogenase remains stable for at least one month; Saccharolobus solfataricus [Consalvi 1991]
- 4°C, 20% loss of activity after 40 days; Saccharolobus solfataricus [Schinkinger 1991]
- 4°C, 6 months, stable; Pyrococcus furiosus [Robb 1992]
- 4°C, more than 20 days, no loss of activity; Saccharolobus solfataricus [Schinkinger 1991]
- 5°, 28% Na2SO4 solution, several weeks, very little loss of activity; Bos taurus [Olson 1952]
- 5°C, sodium phosphate buffer pH 6.8, several months, no loss of activity; Homo sapiens [Kanavouras 2007]
- suspended in ammonium sulfate, stable for months; Thunnus thynnus [Veronese 1976]

Organic solvents:
- Ethanol (50% v/v, complete loss of activity); Saccharolobus solfataricus [Schinkinger 1991]
- isopropanol (50% v/v, complete loss of activity); Saccharolobus solfataricus [Schinkinger 1991]
- Methanol (50% v/v, complete loss of activity); Saccharolobus solfataricus [Schinkinger 1991]

Crystal structure:
- crystals up to a maximum size of 1.2 mm are grown in 3% polyethylene glycol, 120 mM ammonium acetate and 50 mM bis-tris propane (pH 6.5). The enzyme crystallizes in the trigonal space group P3121. The diffraction limit of the crystals is 3.0 A; Thermotoga maritima [Knapp 1997]
- hanging drop method of vapour diffusion, crystals belong to space group C2 with a hexamer in the asymmetric unit and have lattice constants a = 141.9 A, b = 197.5 A and c = 125.7 A with beta = 113.6°, the crystal structure of the extremely thermostable glutamate dehydrogenase from Thermococcus litoralis determined at 2.5 A resolution is compared to that from the hyperthermophile Pyrococcus furiosus. The less stable Thermococcus litoralis enzyme has a decreased number of ion pair interactions; modified patterns of hydrogen bonding resulting from isosteric sequence changes; substitutions that decrease packing efficiency; and substitutions which give rise to subtle but distinct shifts in both main-chain and side-chain elements of the structure; Thermococcus litoralis [Britton 1999]
- hanging-drop method of vapour diffusion using lithium sulfate as the precipitant. The crystals belong to the tetragonal system and are in space group P4(2)2(1)2 with unit-cell dimensions of a = b = 167.2, c = 172.9 A. Consideration of the values of Vm and possible packing of the molecules within the cell suggest that the asymmetric unit contains a trimer; Pyrococcus furiosus [Yip 1995a]
- hanging-drop vapor-diffusion method at 20°C, the enzyme is crystallized in the presence of both polyethylene glycol 8000 and lithium sulfate. Four types of crystals having different morphologies appeared in the crystallization trials. One type is suitable for X-ray crystal structure analysis. The crystal belongs to the monoclinic space group P2(1) and the unit-cell parameters were a = 112.99, b = 163.70, c = 133.07 A, beta = 113.46°; Thermococcus profundus [Higuchi 1999]
- homology modeling of the hexameric structure of the GDH3 isoenzyme, it is highly symmetric and is formed by the assembly of two equivalent trimers with a three-fold symmetry; Arabidopsis thaliana [Marchi 2014]
- purified isozyme hGDH2, hGDH2 is crystallized in the absence of allosteric regulators or active site ligands, by hanging drop vapour diffusion method, mixing of 0.002 ml of 9.7 mg/ml protein solution with an equal volume of reservoir solution containing 8% PEG 8000, 15% MPD, 0.4 M NaCl and 0.1 M phosphate, pH 7.0, and equilibration against 1.0 ml of reservoir solution at 18°C, method screening and optimization, X-ray diffraction structure determination and analysis at 2.9 A resolution, molecular replacement method and modelling using the hexameric human apo-enzyme hGDH1 structure (PDB ID 1L1F) as a search model; Homo sapiens [Dimovasili 2021]
- purified recombinant untagged GDHA and GDHB in complex with each other and leucine, and GDHB in complex with glutamate, hanging drop vapor diffusion method using 0.1 M HEPES-NaOH, pH 7.0, and 0.6 M ammonium phosphate as the reservoir solution, X-ray diffraction structure determination and analysis at 2.6 A and 2.1 A resolution, respectively, molecular replacement; Thermus thermophilus [Tomita 2011]
- sitting drop vapour diffusion method, structure of apoenzyme; Homo sapiens [Smith 2002]
- the active-site cleft of unligated glutamate dehydrogenase from Thermococcus profundus studied by cryogenic X-ray crystal structure analysis and small-angle X-ray scattering; Thermococcus profundus [Nakasako 2001]
- the crystal structure is determined at 2.2 A resolution and compared with the structure of glutamate dehydrogenase from the mesophile Clostridium symbiosum; Pyrococcus furiosus [Yip 1995b]

Cloning:
- chimeric mutant enzymes expressed in Escherichia coli DE3 cells; Homo sapiens [Choi 2008]
- coexpression of wild-type and mutant enzymes with GroES and GroEl in Escherichia coli; Homo sapiens [Fang 2002]
- expressed in Escherichia coli; Homo sapiens [Kanavouras 2009]
- expressed in Escherichia coli BL21 (DE3); Homo sapiens [Choi 2005]
- expressed in Escherichia coli BL21(DE3) cells; Homo sapiens [Choi 2007a]
- expressed in Escherichia coli BL21DE3 cells; Thermus thermophilus [Bolivar 2008]
- expressed in sf21 cells; Homo sapiens [Kanavouras 2007]
- expressed in Sf21 cells using the baculovirus expression system; Homo sapiens [Zaganas 2009]
- expressed in Sf9 cells and HEK-293T cells; Homo sapiens, Mus musculus [Pajecka 2014]
- expression by in vitro transcription/translation in rabbit reticulocytes; Pyrococcus sp. [DiRuggiero 1993]
- expression in Escherichia coli; Pyrococcus furiosus, Pyrococcus, Pyrococcus woesei [Diruggiero 1995, Rahman 1998, Eggen 1993]
- expression in Escherichia coli BL21 by using the pET-15b expression vector containing a T7 promoter; Bos taurus [Kim 2003]
- expression in Escherichia coli. The specific activity of the hexameric form of the recombinant enzyme is much lower than that of the natural enzyme. The structure of the hexameric form of the recombinant enzyme with low specific activity (Type I) is different from that of the natural enzyme with high specific activity (Type II). Upon heat treatment (80°C, 15 min), the Type I structure is effectively converted to Type II structure and the specific activity of the enzyme is increased by 2.6fold; Thermococcus kodakarensis [Abd Rahman 1997]
- expression in Saccharomyces cerevisiae; Arabidopsis thaliana [Marchi 2014]
- expression in Sf21 cells using a baculovirus expression system; Homo sapiens [Zaganas 2002a]
- expression in Sf9 cells; Homo sapiens [Spanaki 2017]
- expression in Sf9 cells using the baculovirus expression system; Homo sapiens [Plaitakis 2003]
- expression of Glu279 mutants in Escherichia coli; Homo sapiens [Yoon 2002b]
- expression of His-tagged GDH2 wild-type and mutants in Escherichia coli; Homo sapiens [Tomita 2011]
- expression of His-tagged wild-type and mutant GDHA and GDHB in Escherichia coli strain BL21-CodonPlus (DE3)-RIL, and of untagged proteins; Thermus thermophilus [Tomita 2011]
- gene GLUD1, recombinant expression of mutant enzymes in Spodoptera frugiperda SF21 cells; Homo sapiens [Dimovasili 2021]
- gene GLUD2, recombinant expression of wild-type enzyme in Spodoptera frugiperda SF21 cells; Homo sapiens [Dimovasili 2021]
- introducing gene Glud1 under the control of the neuron-specific enolase promoter into mouse brain; Mus musculus [Bao 2009]
- mutant enzymes are expressed in Escherichia coli BL21 (DE3) cells; Homo sapiens [Choi 2007b]
- mutant proteins expressed in Escherichia coli as soluble proteins; Homo sapiens [Yang 2005]
- overexpression in Escherichia coli BL21; Pyrococcus horikoshii [Wang 2003]
- recombinant expression of wild-type GLUD1 and GLUD2 in Spodoptera frugiperda Sf21 cells using the baculovirus expression system; Homo sapiens [BRENDA reference 725866]
- two GDH homologues, gdhA and gdhB, with 46% amino acid sequence identity, are present in a tandem manner as genes TTC1212 and TTC1211 on the genome of Thermus thermophilus, recombinant expression of the His-tagged ternary complex TtGDH-APRTh in Escherichia coli; Thermus thermophilus [Tomita 2019]
- wild-type and mutant enzyme, expression in Sf21 cells using a baculovirus expression system; Homo sapiens [Zaganas 2002b]
- wild-type enzyme hGDH2 and mutant enzymes; Homo sapiens [Yang 2004]
- wild-type hGDH1; Homo sapiens [Yang 2004]

Purification:
- 2',5'-ADP Sepharose 4B column and FPLC Resource-Q column chromatography; Homo sapiens [Choi 2008]
- 2,5-ADP-Sepharose column chromatography and Resource-Q column chromatography; Homo sapiens [Choi 2007b]
- affinity-purified; Sus scrofa [Rajas 1993]
- ammonium sulfate fractionation, phenyl-Sepharose column chromatography, and hydroxyapatite chromatography; Homo sapiens [Kanavouras 2007]
- ammonium sulfate, DEAE-cellulose, affinity precipitation with adipo-N2,N2-dihydrazido-bis(N6-carboxymethyl-NAD+); Bos taurus [Graham 1985]
- ammonium sulfate, phenyl Sepharose, Superdex 200, Q Sepharose; Sphagnum fallax [Heeschen 1997]
- brain isoenzymes 1 and 2; Bos taurus [Choi 1999]
- by gel filtration; Homo sapiens [Choi 2005]
- DEAE-Sepharose, ATP-agarose, Resource Q; Rattus norvegicus [Lee 1999]
- enzyme from euthermic and hibernating animals; Urocitellus richardsonii [Thatcher 2001]
- heat denaturation at 70°C and Ni-agarose affinity column chromatography; Thermus thermophilus [Bolivar 2008]
- HitrapQ, Hitrap blue, recombinant and native enzyme; Pyrococcus [Rahman 1998]
- hydroxylapatite, DEAE-Toyopearl, GTP-Sepharose; Anguilla anguilla [Tang 1992]
- isoenzymes, glutamate dehydrogenases 1, 2 and 3; Chlamydomonas reinhardtii [Moyano 1992]
- native and recombinant enzyme; Pyrococcus furiosus [Diruggiero 1995]
- native enzyme 22.7fold by anion exchange chromatography and gel filtration to homogeneity; uncultured bacterium [Amenabar 2012]
- partial; Pisum sativum, Xenopus laevis [Tsenova 1972, Lee 1974]
- recombinant His-tagged ternary complex TtGDH-APRTh from Escherichia coli by nickel affinity chromatography and gel filtration; Thermus thermophilus [Tomita 2019]
- recombinant His-tagged wild-type and mutant GDH2 from Escherichia coli; Homo sapiens [Tomita 2011]
- recombinant His-tagged wild-type and mutant GDHA and GDHB from Escherichia coli strain BL21-CodonPlus (DE3)-RIL by affinity chromatography and gel filtration, and of untagged proteins by heat treatment at 90°C for 20 min, hydrophobic interaction and anion exchange chromatography, and gel filtration to homogeneity; Thermus thermophilus [Tomita 2011]
- recombinant isozyme hGDH1 mutants from Spodoptera frugiperda SF21 cells by ammonium sulfate fractionation, hydrophobic interaction chromatography, and hydroxyapatite chromatography; Homo sapiens [Dimovasili 2021]
- recombinant isozyme hGDH2 from Spodoptera frugiperda SF21 cells by ammonium sulfate fractionation, hydrophobic interaction chromatography, and hydroxyapatite chromatography; Homo sapiens [Dimovasili 2021]
- recombinant protein; Homo sapiens, Mus musculus [Pajecka 2014]
- recombinant wild-type GLUD1 and GLUD2 from Spodoptera frugiperda Sf21 cells by ammonim sulfate fractionation, and hydrophobic interaction and hydroxyapatite chromatography; Homo sapiens [BRENDA reference 725866]
- to homogeneity; Homo sapiens [Yang 2005]
- using ammonium sulphate fractionation, hydrophobic interaction (using a phenylsepharose high performance column) and hydroxyapatite chromatography; Homo sapiens [Zaganas 2009]
- wild-type and Glu279 mutant enzymes; Homo sapiens [Yoon 2002b]
- wild-type and mutant enzyme, Q-Sepharose, omega-aminopentyl column, GTP-agarose; Homo sapiens [Fang 2002]

References:
[Olson 1952] Olson, J.A.; Anfinsen, C.B. The crystallization and characterization of L-glutamate acid dehydrogenase (1952), J. Biol. Chem., 197, 67-79.
[Tsenova 1972] Tsenova, E.N. Isolation and properties of glutamate dehydrogenase from pea chloroplasts (1972), Enzymologia, 43, 397-408.
[Tang 1992] Tang, M.Q.; Ando, S.; Yamada, S.; Hayashi, S. The trypsin-catalyzed activation of glutamate dehydrogenase purified from eel liver (1992), J. Biochem., 111, 655-661.
[Ehmke 1976] Ehmke, A.; Hartmann, T. Properties of glutamate dehydrogenase from Lemna minor (1976), Phytochemistry, 15, 1611-1617.
[Veronese 1976] Veronese, F.M.; Bevilacqua, R.; Boccu, E.; Brown, D.M. Purification, characteristics and sequence of a peptide containing an essential lysine residue (1976), Biochim. Biophys. Acta, 445, 1-13.
[Mc Kenzie 1981b] Mc Kenzie, E.A.; Lees, E.M. Glutamate dehydrogenase activity in developing soybean seed: isolation and characterization of three forms of the enzyme (1981), Arch. Biochem. Biophys., 212, 290-297.
[Engelhardt 1978] Engelhardt, H.; Klemme, J.H. Characterization of an allosteric, nucleotide-unspecific glutamate dehydrogenase from Rhodopseudomonas sphaeroides (1978), FEMS Microbiol. Lett., 3, 287-290.
[Kimura 1977] Kimura, K.; Miyakawa, A.; Imai, T.; Sasakawa, T. Glutamate dehydrogenase from Bacillus subtilis PCI 219. I. Purification and properties (1977), J. Biochem., 81, 467-476.
[Electricwala 1979] Electricwala, A.H.; Dickinson, F.M. Kinetic studies of dogfish liver glutamate dehydrogenase (1979), Biochem. J., 177, 449-459.
[Graham 1985] Graham, L.D.; Griffin, T.O.; Beatty, R.E.; McCarthy, A.D.; Tipton, K.F. Purification of liver glutamate dehydrogenase by affinity precipitation and studies on its denaturation (1985), Biochim. Biophys. Acta, 828, 266-269.
[Maulik 1986] Maulik, P.; Ghosh, S. NADPH/NADH-dependent cold-labile glutamate dehydrogenase in Azospirillum brasilense. Purification and properties (1986), Eur. J. Biochem., 155, 595-602.
[Schinkinger 1991] Schinkinger, M.F.; Redl, B.; Stöffler, G. Purification and properties of an extreme thermostable glutamate dehydrogenase from the archaebacterium Sulfolobus solfataricus (1991), Biochim. Biophys. Acta, 1073, 142-148.
[Moyano 1992] Moyano, E.; Cardenas, J.; Munoz-Blanco, J. Purification and properties of three NAD(P)+ isozymes of L-glutamate dehydrogenase of Chlamydomonas reinhardtii (1992), Biochim. Biophys. Acta, 1119, 63-68.
[Robb 1992] Robb, F.T.; Park, J.B.; Adams, M.W.W. Characterization of an extremely thermostable glutamate dehydrogenase: a key enzyme in the primary metabolism of the hyperthermophilic archaebacterium, Pyrococcus furiosus (1992), Biochim. Biophys. Acta, 1120, 267-272.
[Lee 1974] Lee, A.R.; Balinsky, J.B. A kinetic study of glutamate dehydrogenase from xenopus laevis (1974), Int. J. Biochem., 5, 795-805.
[Rajas 1993] Rajas, F.; Rousset, B. A membrane-bound form of glutamate dehydrogenase possesses an ATP-dependent high-affinity microtubule-binding activity (1993), Biochem. J., 295, 447-455.
[DiRuggiero 1993] DiRuggiero, J.; Robb, F.T.; Jagus, R.; Klump, H.H.; Borges, K.M.; Kessel, M.; Mai, X.; Adams, M.W.W. Characterization, cloning, and in vitro expression of the extremely thermostable glutamate dehydrogenase from the hyperthermophilic archaeon, ES4 (1993), J. Biol. Chem., 268, 17767-17774.
[Diruggiero 1995] Diruggiero, J.; Robb, F.T. Expression and in vitro assembly of recombinant glutamate dehydrogenase from the hyperthermophilic archaeon Pyrococcus furiosus (1995), Appl. Environ. Microbiol., 61, 159-164.
[Heeschen 1997] Heeschen, V.; Gerendas, J.; Richter, C.P.; Rudolph, H. Glutamate dehydrogenase of Sphagnum (1997), Phytochemistry, 45, 881-887.
[Rahman 1998] Rahman, R.N.Z.A.; Fujiwara, S.; Takagi, M.; Imanaka, T. Sequence analysis of glutamate dehydrogenase (GDH) from the hyperthermophilic archaeon Pyrococcus sp. KOD1 and comparison of the enzymic characteristics of native and recombinant GDHs (1998), Mol. Gen. Genet., 257, 338-347.
[Choi 1999] Choi, S.Y.; Hong, J.W.; Song, M.S.; Jeon, S.G.; Bahn, J.H.; Lee, B.R.; Ahn, J.Y.; Cho, S.W. Different antigenic reactivities of bovine brain glutamate dehydrogenase isoproteins (1999), J. Neurochem., 72, 2162-2169.
[Lee 1999] Lee, W.K.; Shin, S.; Cho, S.S.; Park, J.S. Purification and characterization of glutamate dehydrogenase as another isoprotein binding to the membrane of rough endoplasmic reticulum (1999), J. Cell. Biochem., 76, 244-253.
[Ahn 2000] Ahn, J.Y.; Lee, K.S.; Choi, S.Y.; Cho, S.W. Regulatory properties of glutamate dehydrogenase from Sulfolobus solfataricus (2000), Mol. Cells, 10, 25-31.
[Thatcher 2001] Thatcher, B.J.; Storey, K.B. Glutamate dehydrogenase from liver of euthermic and hibernating Richardson's ground squirrels: Evidence for two distinct enzyme forms (2001), Biochem. Cell Biol., 79, 11-19.
[Fang 2002] Fang, J.; Hsu, B.Y.L.; MacMullen, C.M.; Poncz, M.; Smith, T.J.; Stanley, C.A. Expression, purification and characterization of human glutamate dehydrogenase (GDH) allosteric regulatory mutations (2002), Biochem. J., 363, 81-87.
[Wang 2003] Wang, S.; Feng, Y.; Zhang, Z.; Zheng, B.; Li, N.; Cao, S.; Matsui, I.; Kosugi, Y. Heat effect on the structure and activity of the recombinant glutamate dehydrogenase from a hyperthermophilic archaeon (2003), Arch. Biochem. Biophys., 411, 56-62.
[Yang 2004] Yang, S.J.; Huh, J.W.; Hong, H.N.; Kim, T.U.; Cho, S.W. Important role of Ser443 in different thermal stability of human glutamate dehydrogenase isozymes (2004), FEBS Lett., 562, 59-64.
[Bonete 2003] Bonete, M.J.; Perez-Pomares, F.; Diaz, S.; Ferrer, J.; Oren, A. Occurrence of two different glutamate dehydrogenase activities in the halophilic bacterium Salinibacter ruber (2003), FEMS Microbiol. Lett., 226, 181-186.
[Kim 2003] Kim, D.W.; Eum, W.S.; Jang, S.H.; Yoon, C.S.; Kim, Y.H.; Choi, S.H.; Choi, H.S.; Kim, S.Y.; Kwon, H.Y.; Kang, J.H.; Kwon, O.s.; Cho, S.w.; Park, J.; Choi, S.Y. Molecular gene cloning, expression, and characterization of bovine brain glutamate dehydrogenase (2003), J. Biochem. Mol. Biol., 36, 545-551.
[Zaganas 2002a] Zaganas, I.; Plaitakis, A. Single amino acid substitution (G456A) in the vicinity of the GTP binding domain of human housekeeping glutamate dehydrogenase markedly attenuates GTP inhibition and abolishes the cooperative behavior of the enzyme (2002), J. Biol. Chem., 277, 26422-26428.
[Yoon 2002b] Yoon, H.Y.; Cho, E.H.; Kwon, H.Y.; Choi, S.Y.; Cho, S.W. Importance of glutamate 279 for the coenzyme binding of human glutamate dehydrogenase (2002), J. Biol. Chem., 277, 41448-41454.
[Zaganas 2002b] Zaganas, I.; Spanaki, C.; Karpusas, M.; Plaitakis, A. Substitution of Ser for Arg-443 in the regulatory domain of human housekeeping (GLUD1) glutamate dehydrogenase virtually abolishes basal activity and markedly alters the activation of the enzyme by ADP and L-leucine (2002), J. Biol. Chem., 277, 46552-46558.
[Smith 2002] Smith, T.J.; Schmidt, T.; Fang, J.; Wu, J.; Siuzdak, G.; Stanley, C.A. The structure of apo human glutamate dehydrogenase details subunit communication and allostery (2002), J. Mol. Biol., 318, 765-777.
[Plaitakis 2003] Plaitakis, A.; Spanaki, C.; Mastorodemos, V.; Zaganas, I. Study of structure-function relationships in human glutamate dehydrogenases reveals novel molecular mechanisms for the regulation of the nerve tissue-specific (GLUD2) isoenzyme (2003), Neurochem. Int., 43, 401-410.
[Choi 2005] Choi, M.M.; Huh, J.W.; Yang, S.J.; Cho, E.H.; Choi, S.Y.; Cho, S.W. Identification of ADP-ribosylation site in human glutamate dehydrogenase isozymes (2005), FEBS Lett., 579, 4125-4130.
[Yang 2005] Yang, S.J.; Cho, E.H.; Choi, M.M.; Lee, H.J.; Huh, J.W.; Choi, S.Y.; Cho, S.W. Critical role of the cysteine 323 residue in the catalytic activity of human glutamate dehydrogenase isozymes (2005), Mol. Cell, 19, 97-103.
[Consalvi 1993] Consalvi, V.; Chiaraluce, R.; Politi, L.; Pasquo, A.; De Rosa, M.; Scandurra, R. Glutamate dehydrogenase from the thermoacidophilic archaebacterium Sulfolobus solfataricus: studies on thermal and guanidine-dependent inactivation. (1993), Biochim. Biophys. Acta, 1202, 207-215.
[Consalvi 1991] Consalvi, V.; Chiaraluce, R.; Politi, L.; Gambacorta, A.; De Rosa, M.; Scandurra, R. Glutamate dehydrogenase from the thermoacidophilic archaebacterium Sulfolobus solfataricus. (1991), Eur. J. Biochem., 196, 459-467.
[Bolivar 2008] Bolivar, J.M.; Cava, F.; Mateo, C.; Rocha-Martin, J.; Guisan, J.M.; Berenguer, J.; Fernandez-Lafuente, R. Immobilization-stabilization of a new recombinant glutamate dehydrogenase from Thermus thermophilus (2008), Appl. Microbiol. Biotechnol., 80, 49-58.
[Choi 2008] Choi, M.M.; Hwang, E.Y.; Kim, E.A.; Huh, J.W.; Cho, S.W. Identification of amino acid residues responsible for different GTP preferences of human glutamate dehydrogenase isozymes (2008), Biochem. Biophys. Res. Commun., 368, 742-747.
[Choi 2007a] Choi, M.M.; Kim, E.A.; Choi, S.Y.; Kim, T.U.; Cho, S.W.; Yang, S.J. Inhibitory properties of nerve-specific human glutamate dehydrogenase isozyme by chloroquine (2007), J. Biochem. Mol. Biol., 40, 1077-1082.
[Choi 2007b] Choi, M.M.; Kim, E.A.; Yang, S.J.; Choi, S.Y.; Cho, S.W.; Huh, J.W. Amino acid changes within antenna helix are responsible for different regulatory preferences of human glutamate dehydrogenase isozymes (2007), J. Biol. Chem., 282, 19510-19517.
[Kanavouras 2007] Kanavouras, K.; Mastorodemos, V.; Borompokas, N.; Spanaki, C.; Plaitakis, A. Properties and molecular evolution of human GLUD2 (neural and testicular tissue-specific) glutamate dehydrogenase (2007), J. Neurosci. Res., 85, 1101-1109.
[Kanavouras 2009] Kanavouras, K.; Borompokas, N.; Latsoudis, H.; Stagourakis, A.; Zaganas, I.; Plaitakis, A. Mutations in human GLUD2 glutamate dehydrogenase affecting basal activity and regulation (2009), J. Neurochem., 109 Suppl 1, 167-173.
[Zaganas 2009] Zaganas, I.; Kanavouras, K.; Mastorodemos, V.; Latsoudis, H.; Spanaki, C.; Plaitakis, A. The human GLUD2 glutamate dehydrogenase: localization and functional aspects (2009), Neurochem. Int., 55, 52-63.
[Bao 2009] Bao, X.; Pal, R.; Hascup, K.N.; Wang, Y.; Wang, W.T.; Xu, W.; Hui, D.; Agbas, A.; Wang, X.; Michaelis, M.L.; Choi, I.Y.; Belousov, A.B.; Gerhardt, G.A.; Michaelis, E.K. Transgenic expression of Glud1 (glutamate dehydrogenase 1) in neurons: in vivo model of enhanced glutamate release, altered synaptic plasticity, and selective neuronal vulnerability (2009), J. Neurosci., 29, 13929-13944.
[Yip 1995a] Yip, K.S.; Baker, P.J.; Britton, K.L.; Engel, P.C.; Rice, D.W.; Sedelnikova, S.E.; Stillman, T.J.; Pasquo, A.; Chiaraluce, R.; Consalvi, V.; Scandurra, R. Crystallization of the NAD(P)-dependent glutamate dehydrogenase from the hyperthermophile Pyrococcus furiosus (1995), Acta Crystallogr. Sect. D, 51, 240-242.
[Eggen 1993] Eggen, R.; Geerling, A.; Waldkotter, K.; Antranikian, G.; De Vos, M. The glutamate dehydrogenase-encoding gene of the hyperthermophilic archaeon Pyrococcus furiosus: Sequence, transcription and analysis of the deduced amino acid sequence (1993), Gene, 132, 143-158.
[Britton 1999] Britton, K.L.; Yip, K.S.; Sedelnikova, S.E.; Stillman, T.J.; Adams, M.W.; Ma, K.; Maeder, D.L.; Robb, F.T.; Tolliday, N.; Vetriani, C.; Rice, D.W.; Baker, P.J. Structure determination of the glutamate dehydrogenase from the hyperthermophile Thermococcus litoralis and its comparison with that from Pyrococcus furiosus (1999), J. Mol. Biol., 293, 1121-1132.
[Yip 1995b] Yip, K.S.; Stillman, T.J.; Britton, K.L.; Artymiuk, P.J.; Baker, P.J.; Sedelnikova, S.E.; Engel, P.C., Pasquo, A.; Chiaraluce, R.; Consalvi, V.; et al. The structure of Pyrococcus furiosus glutamate dehydrogenase reveals a key role for ion-pair networks in maintaining enzyme stability at extreme temperatures (1995), Structure, 15, 1147-1158.
[Abd Rahman 1997] Abd Rahman, R.N.; Fujiwara, S.; Takagi, M.; Kanaya, S.; Imanaka, T. Effect of heat treatment on proper oligomeric structure formation of thermostable glutamate dehydrogenase from a hyperthermophilic archaeon (1997), Biochem. Biophys. Res. Commun., 241, 646-652.
[Amenabar 2012] Amenabar, M.J.; Blamey, J.M. Purification and characterization of a thermostable glutamate dehydrogenase from a thermophilic bacterium isolated from a sterilization drying oven (2012), BMB Rep., 45, 91-95.
[Tomita 2011] Tomita, T.; Kuzuyama, T.; Nishiyama, M. Structural basis for leucine-induced allosteric activation of glutamate dehydrogenase (2011), J. Biol. Chem., 286, 37406-37413.
[BRENDA reference 725866] BRENDA reference 725866 
[Higuchi 1999] Higuchi, S.; Nakasako, M.; Kudo, T. Crystallization and preliminary x-ray diffraction studies of hyperthermostable glutamate dehydrogenase from Thermococcus profundus (1999), Acta Crystallogr. Sect. D, 55, 1917-1919.
[Nakasako 2001] Nakasako, M.; Fujisawa, T.; Adachi, S.; Kudo, T.; Higuchi, S. Large-scale domain movements and hydration structure changes in the active-site cleft of unligated glutamate dehydrogenase from Thermococcus profundus studied by cryogenic X-ray crystal structure analysis and small-angle X-ray scattering (2001), Biochemistry, 40, 3069-3079.
[Pajecka 2014] Pajecka, K.; Nielsen, C.W.; Hauge, A.; Zaganas, I.; Bak, L.K.; Schousboe, A.; Plaitakis, A.; Waagepetersen, H.S. Glutamate dehydrogenase isoforms with N-terminal (His)6- or FLAG-tag retain their kinetic properties and cellular localization (2014), Neurochem. Res., 39, 487-499 .
[Spanaki 2017] Spanaki, C.; Kotzamani, D.; Plaitakis, A. Widening spectrum of cellular and subcellular expression of human GLUD1 and GLUD2 glutamate dehydrogenases suggests novel functions (2017), Neurochem. Res., 42, 92-107 .
[Marchi 2014] Marchi, L.; Polverini, E.; Degola, F.; Baruffini, E.; Restivo, F.M. Glutamate dehydrogenase isoenzyme 3 (GDH3) of Arabidopsis thaliana is less thermostable than GDH1 and GDH2 isoenzymes (2014), Plant Physiol. Biochem., 83, 225-231 .
[Britton 1995] Britton, K.; Baker, P.; Borges, K.; Engel, P.; Pasquo, A.; Rice, D.; Robb, F.; Scandurra, R.; Stillman, T.; Yip, K. Insights into thermal stability from a comparison of the glutamate dehydrogenases from Pyrococcus furiosus and Thermococcus litoralis (1995), Eur. J. Biochem., 229, 688-695 .
[Knapp 1997] Knapp, S.; De Vos, W.; Rice, D.; Ladenstein, R. Crystal structure of glutamate dehydrogenase from the hyperthermophilic eubacterium Thermotoga maritima at 3.0 A resolution (1997), J. Mol. Biol., 267, 916-932 .
[Tomita 2019] Tomita, T.; Matsushita, H.; Yoshida, A.; Kosono, S.; Yoshida, M.; Kuzuyama, T.; Nishiyama, M. Glutamate dehydrogenase from Thermus thermophilus is activated by AMP and leucine as a complex with catalytically inactive adenine phosphoribosyltransferase homolog (2019), J. Bacteriol., 201, e00710-18 .
[Dimovasili 2021] Dimovasili, C.; Fadouloglou, V.E.; Kefala, A.; Providaki, M.; Kotsifaki, D.; Kanavouras, K.; Sarrou, I.; Plaitakis, A.; Zaganas, I.; Kokkinidis, M. Crystal structure of glutamate dehydrogenase 2, a positively selected novel human enzyme involved in brain biology and cancer pathophysiology (2021), J. Neurochem., 157, 802-815 .